MOV10L1 (Homo sapiens): relations recorded in Comparative Toxicogenomics Database
This database curates links between chemicals and genes. Its gene-to-gene pairs are inferred by rule, often only because both genes are linked to the same chemical, so the cited papers may not show a direct effect.

MOV10L1 has its expression controlled by TGFB1 [PMID 30165855].
MOV10L1 is affected by 17beta-estradiol [PMID 30165855]; 5-azacytidine [PMID 20823114]; Aflatoxin B2 alpha [PMID 30157460]; aflatoxin B1 [PMID 27153756, 30157460]; benzo[a]pyrene [PMID 27901495]; bisphenol A [PMID 31601247]; cobalt dichloride [PMID 19320972]; propanal [PMID 26079696]; sodium arsenite [PMID 29301061, 37682722]; triclosan [PMID 30510588].